Pathway figure: Schematic model for the role of Gbp1 in macrophages
Paper: Down-regulation of guanylate binding protein 1 causes mitochondrial dysfunction and cellular senescence in macrophages. Xiaoxue Qiu, et al. Sci Rep. 2018;8:1679. PMC5785964, Figure 7
Text mining of the figure suggests these Homo sapiens genes: IRF6, IFNG, GBP1

Caption: Schematic model for the role of Gbp1 in macrophages. Gbp1 expression is upregulated in response to the stimulation of pro-inflammatory cytokines (IFNγ and LPS) as a defensive mechanism during infection and inflammation. Gbp1 functions in eliminating dysfunctional mitochondria induced during inflammation via promoting mitophagic pathway. During chronic metabolic stress, such as HFD feeding and aging, Gbp1 is downregulated leading to mitochondrial dysfunction and subsequent activation of AMPK-p53 pathway and cellular senescence. Activation of p53 can also limit glycolytic activity of senescent cells.
